Enzyme: sialate O-acetylesterase
EC 3.1.1.53
Class: Hydrolases > Acting on ester bonds > Carboxylic-ester hydrolases
Systematic name: N-acyl-O-acetylneuraminate O-acetylhydrolase
Also called: N-acetylneuraminate acetyltransferase; sialate 9(4)-O-acetylesterase; sialidase

## Reaction
- N-acetyl-O-acetylneuraminate + H2O = N-acetylneuraminate + acetate

## Reactions in KEGG
- N-Acetyl-O-acetylneuraminate + H2O <=> N-Acetylneuraminate + Acetate (R01810)
- N-Acetyl-4-O-acetylneuraminate + H2O <=> N-Acetylneuraminate + Acetate (R08600)
- N-Acetyl-9-O-acetylneuraminate + H2O <=> N-Acetylneuraminate + Acetate (R08601)

## Substrates
- N-acetyl-O-acetylneuraminate; H2O

## Products
- N-acetylneuraminate; acetate

## Comment
- Acts on free and glycosidically bound N-acetyl- or N-glycoloyl-neuraminic acid; acts mainly on the 4-O- and 9-O-acetyl groups. Also acts on some other O-acetyl esters, both cyclic and acyclic compounds, which are not sialic acids.

## Orthologs
- Betacoronavirus hemagglutinin-esterase (HE, K24546)
- Torovirus hemagglutinin-esterase (HE, K26504)
- Influenza C virus hemagglutinin-esterase-fusion glycoprotein (HE, HEF, K19253)
- sialate O-acetylesterase (SIAE, K05970): human SIAE

## History
- EC 3.1.1.53 created 1984

## References
- Garcia-Sastre A et al. Activity of influenza C virus O-acetylesterase with O-acetyl-containing compounds. Biochem J 273(Pt 2):435-41 (1991) PMID:1991039
- Shukla AK and Schauer R. High performance liquid chromatography of enzymes of sialic acid metabolism. Hoppe-Seyler's Z Physiol Chem 363:1039-1040 (1982)
